A glycan

Properties
  Mass: 673.6 (Cer)
  Composition: (Gal)1 (Glc)1 (GlcNAc)1 (LFuc)1 (Cer)1

The glycan described above: (Gal)1 (Glc)1 (GlcNAc)1 (LFuc)1 (Cer)1
KEGG glycan G07302

Cross-references
  CCSD
  GlyTouCan: G23034ZK
  JCGGDB: JCGG-STR030069
